OptFlux repository model iMF721: Fructose and mannose metabolism
Organism: an organism that the file does not name
4 reactions and 6 genes.
The model file names no subsystems; reactions are grouped by the subsystem or pathway that their identifiers have in BiGG, VMH, KEGG or MetaCyc, so a group may be only a fragment of its pathway.

- D-fructose-1-phosphate <=> Glycerone-phosphate + D-Glyceraldehyde in the cytosol. D-Fructose 1-phosphate D-glyceraldehyde-3-phosphate-lyase (EC 4.1.2.13), encoded by (PSHAa1743) or (PSHAa1093) or (PSHAa0596).
- NAD + D-Mannitol <=> NADH + H+ + D-Fructose in the cytosol. D-Mannitol:NAD+ 2-oxidoreductase (EC 1.1.1.11), encoded by PSHAb0208.
- ATP + D-Mannose => ADP + D-mannose-6-phosphate in the cytosol. GAP filled from Mannose (cpd00138_c)  to Mannose 6P (EC 2.7.1.1, 2.7.1.7), encoded by GapFill.
- D-mannose-6-phosphate <=> D-Mannose1-phosphate in the cytosol. D-Mannose 6-phosphate 1,6-phosphomutase (EC 5.4.2.8), encoded by PSHAa0872.